Text mining of the figure suggests these Caenorhabditis elegans genes: dbl-1, sma-6, daf-4, tag-68, sma-4, sma-2, sma-3, sma-9

Caption: The ligand (DBL-1) binds to the type I and type II receptors (SMA-6 and DAF-4, respectively), stimulating phosphorylation events on the receptors and on the R-Smads. The two R-Smads of this pathway, SMA-2 and SMA-3, associate with SMA-4, the co-Smad, and translocate to the nucleus. One characterized transcription factor, SMA-9 (SCHNURRI), aids in transcription of downstream target genes. The putative I-Smad, TAG-68, is the only I-Smad homolog in C. elegans. It is hypothesized to function similarly to the mammalian I-Smads (Smad6 and Smad7) and would therefore be a target of the pathway and attenuate signaling by interacting with the receptor and/or R-Smads [].
Paper: Mutagenesis and Imaging studies of BMP Signaling Mechanisms in C. elegans. Cathy Savage-Dunn, et al. Methods Mol Biol. 2019;1891:51-73. PMC6731545, F1
Pathway figure: Mutagenesis and Imaging studies of BMP Signaling Mechanisms in C. elegans
